# formamidopyrimidine-DNA glycosylase (mutY, PA0357); also called fpg

Organism: Pseudomonas aeruginosa PAO1
Location: Cytoplasmic
General function: DNA repair, DNA repair, nucleotide-excision repair, base-excision repair
Specific function: hydrolase activity, nucleic acid binding, catalytic activity, DNA binding, hydrolase activity, hydrolyzing N-glycosyl compounds, zinc ion binding, DNA-(apurinic or apyrimidinic site) lyase activity, damaged DNA binding

## Reactions
a DNA containing ring-opened 7-methylguanine + H2O => 2,6-diamino-4-hydroxy-5-(N-methyl)formamidopyrimidine + a DNA containing an apurinic site
a DNA containing ring-opened 7-methylguanine + H 2O => 2,6-diamino-4-hydroxy-5-( N-methyl)formamidopyrimidine + a DNA containing an apurinic site

## Gene Ontology
Function: hydrolase activity; nucleic acid binding; catalytic activity; DNA binding; hydrolase activity, hydrolyzing N-glycosyl compounds; zinc ion binding; DNA-(apurinic or apyrimidinic site) lyase activity; damaged DNA binding
Process: DNA repair; DNA repair; nucleotide-excision repair; base-excision repair